Hydrogen sulfide biosynthesis in Salmonella dublin (strain CT_02021853)

Class: Sulfur metabolism

Sub-pathway: sulfite from sulfate
Step 1 of 3: Sulfate adenylyltransferase subunit 2, gene cysD (SeD_A3245), UniProt B5FTT0, EC 2.7.7.4
  sulfate + ATP + H(+) = adenosine 5'-phosphosulfate + diphosphate [RHEA:18133]
  Evidence for the pathway: by sequence model
Step 1 of 3: Sulfate adenylyltransferase subunit 1, gene cysN (SeD_A3244), UniProt B5FTS9, EC 2.7.7.4
  sulfate + ATP + H(+) = adenosine 5'-phosphosulfate + diphosphate [RHEA:18133]
  Evidence for the pathway: by sequence model
Step 2 of 3: Adenylyl-sulfate kinase, gene cysC (SeD_A3243), UniProt B5FTS8, EC 2.7.1.25
  adenosine 5'-phosphosulfate + ATP = 3'-phosphoadenylyl sulfate + ADP + H(+) [RHEA:24152]
  Function: Catalyzes the synthesis of activated sulfate.
  Evidence for the pathway: by sequence model
Step 3 of 3: Phosphoadenosine 5'-phosphosulfate reductase, gene cysH (SeD_A3258), UniProt B5FTU1, EC 1.8.4.8
  [thioredoxin]-disulfide + sulfite + adenosine 3',5'-bisphosphate + 2 H(+) = [thioredoxin]-dithiol + 3'-phosphoadenylyl sulfate [RHEA:11724]
  Location: Cytoplasm
  Function: Catalyzes the formation of sulfite from phosphoadenosine 5'-phosphosulfate (PAPS) using thioredoxin as an electron donor.
  Evidence for the pathway: by sequence model

Sub-pathway: hydrogen sulfide from sulfite (NADPH route)
Step 1 of 1: Sulfite reductase [NADPH] hemoprotein beta-component, gene cysI (SeD_A3259), UniProt B5FTU2, EC 1.8.1.2
  hydrogen sulfide + 3 NADP(+) + 3 H2O = sulfite + 3 NADPH + 4 H(+) [RHEA:13801]
  Cofactors: siroheme, [4Fe-4S] cluster
  Function: Component of the sulfite reductase complex that catalyzes the 6-electron reduction of sulfite to sulfide. This is one of several activities required for the biosynthesis of L-cysteine from sulfate.
  Evidence for the pathway: by sequence model
